OptFlux repository model iCyn731: Lysine biosynthesis
Organism: an organism that the file does not name
9 reactions and 8 genes.
The model file names no subsystems; reactions are grouped by the subsystem or pathway that their identifiers have in BiGG, VMH, KEGG or MetaCyc, so a group may be only a fragment of its pathway.

- NADH + H+ + Dihydrodipicolinate -> NAD + tetrahydrodipicolinate in the cytosol. 2,3,4,5-Tetrahydrodipicolinate:NAD+ oxidoreductase (EC 1.3.1.26), encoded by Cyan7425_3555.
- 2-Oxoglutarate + LL-2,6-Diaminopimelate <-> L-Glutamate + H2O + H+ + tetrahydrodipicolinate in the cytosol. LL-2,6-diaminoheptanedioate:2-oxoglutarate aminotransferase (EC 2.6.1.83), encoded by Cyan7425_4424.
- H+ + NADPH + Dihydrodipicolinate -> NADP + tetrahydrodipicolinate in the cytosol. 2,3,4,5-Tetrahydrodipicolinate:NADP+ oxidoreductase (EC 1.3.1.26), encoded by Cyan7425_3555.
- 2-Oxoglutarate + H2O + Acetyl-CoA -> H+ + CoA + Homocitrate in the cytosol. 2-Hydroxybutane-1,2,4-tricarboxylate 2-oxoglutarate-lyase (EC 2.3.3.14), encoded by Cyan7425_2367.
- H2O + N-Succinyl-L-2,6-diaminopimelate <-> Succinate + LL-2,6-Diaminopimelate in the cytosol. N-Succinyl-LL-2,6-diaminoheptanedioate amidohydrolase (EC 3.5.1.18), encoded by Cyan7425_0982.
- LL-2,6-Diaminopimelate <-> meso-2,6-Diaminopimelate in the cytosol. LL-2,6-Diaminoheptanedioate 2-epimerase (EC 5.1.1.7), encoded by Cyan7425_0549.
- H+ + meso-2,6-Diaminopimelate -> CO2 + L-Lysine in the cytosol. meso-2,6-Diaminoheptanedioate carboxy-lyase (EC 4.1.1.20), encoded by Cyan7425_4702.
- ATP + meso-2,6-Diaminopimelate + UDP-N-acetylmuramoyl-L-alanyl-D-glutamate -> H+ + ADP + Phosphate + UDP-N-acetylmuramoyl-L-alanyl-D-gamma-glutamyl-meso-2-6-diaminopimelate in the cytosol. UDP-N-acetylmuramoyl-L-alanyl-D-glutamate:meso-2,6- (EC 6.3.2.13), encoded by Cyan7425_0619.
- ATP + Ala-Ala + UDP-N-acetylmuramoyl-L-alanyl-D-gamma-glutamyl-meso-2-6-diaminopimelate -> H+ + ADP + Phosphate + UDP-N-acetylmuramoyl-L-alanyl-D-glutamyl-6-carboxy-L-lysyl-D-alanyl- D-alanine in the cytosol. UDP-N-acetylmuramoyl-L-alanyl-D-glutamyl-meso-2,6- (EC 6.3.2.15), encoded by Cyan7425_5148.

Genes: Cyan7425_4702, Cyan7425_0549, Cyan7425_0619, Cyan7425_3555, Cyan7425_5148, Cyan7425_4424, Cyan7425_2367, Cyan7425_0982